N(6)-(D-fructosyl)-L-lysyl-[protein] (cpd42876) in ModelSEED biochemistry

Formed in:
- D-Glucose + L-lysyl-[protein] <=> H2O + N(6)-(D-fructosyl)-L-lysyl-[protein] (rxn49003)
- H2O + N(6)-(6-O-phospho-D-fructosyl)-L-lysyl-[protein] <=> Phosphate + N(6)-(D-fructosyl)-L-lysyl-[protein] (rxn49041)
Consumed in:
- ATP + N(6)-(D-fructosyl)-L-lysyl-[protein] <=> ADP + H+ + N(6)-(3-O-phospho-D-fructosyl)-L-lysyl-[protein] (rxn54740)